RPS3: pathway-derived functional interactions
Reactome functional interaction network. Organism: Homo sapiens.

RPS3 acts on [catalysis, same complex, shared input] EEF1A1, EIF2S1, EIF2S2, EIF2S3.
RPS3 acts on and is acted on by [catalysis, same complex, shared input] FAU, RPL10, RPL10A, RPL11, RPL12, RPL13, RPL13A, RPL14, RPL15, RPL17, RPL18, RPL18A, RPL19, RPL21, RPL22, RPL23, RPL23A, RPL24, RPL26, RPL27, RPL27A, RPL28, RPL29, RPL3, RPL30, RPL31, RPL32, RPL34, RPL35, RPL35A, RPL36, RPL36A, RPL37, RPL37A, RPL38, RPL39, RPL4, RPL41, RPL5, RPL6, RPL7, RPL7A, RPL8, RPL9, RPLP0, RPLP1, RPLP2, RPS10, RPS11, RPS12, RPS13, RPS14, RPS15, RPS15A, RPS16, RPS17, RPS18, RPS19, RPS2, RPS20, RPS21, RPS23, RPS24, RPS25, RPS26, RPS27, RPS27A, RPS28, RPS29, RPS3A, RPS4X, RPS4Y1, RPS5, RPS6, RPS7, RPS8, RPS9, RPSA, UBA52.
RPS3 is acted on by [activation, same complex, shared input] CSNK1D, CSNK1E.
RPS3 is acted on by [activation, shared input] EIF5.
RPS3 is acted on by [activation] BUD23, DNAJC3, GRSF1.
RPS3 is acted on by [catalysis, same complex, shared input] NOB1, SECISBP2.
RPS3 is acted on by [catalysis] SEC11A, SEC11C, SPCS1, SPCS2, SPCS3.
RPS3 is acted on by [expression control] TAF1.
RPS3 is functionally linked, without direction, to [same complex, shared input] CASC3, DDOST, EEFSEC, EIF1AX, EIF3A, EIF3B, EIF3C, EIF3D, EIF3E, EIF3F, EIF3G, EIF3H, EIF3I, EIF3J, EIF3K, EIF3L, EIF3M, EIF4A1, EIF4A2, EIF4A3, EIF4B, EIF4E, EIF4G1, EIF4H, EIF5B, ETF1, GSPT1, GSPT2, IMPACT, MAGOH, MAGOHB, NCBP1, NCBP2, PABPC1, PPP2CA, PPP2R1A, PPP2R2A, RBM8A, RNPS1, RPN1, RPN2, SEC61B, SEC61G, SMG1, SMG5, SMG6, SMG7, SMG8, SMG9, SRP14, SRP19, SRP54, SRP68, SRP72, SRP9, SRPRA, SRPRB, SSR1, SSR2, SSR3, SSR4, TRAM1, UPF1, UPF2, UPF3A, UPF3B.
RPS3 is functionally linked, without direction, to [same complex] BYSL, EIF2AK4, GCN1, LTV1, PNO1, RIOK1, RIOK2, RPP14, RPP21, RPP25, RPP30, RPP38, RPP40, TSR1.
RPS3 is functionally linked, without direction, to [shared input] DCP1A, EEF2, PNRC2, RIOK3.